Kinase: CDK2 (cyclin dependent kinase 2)
Species: Gallus gallus
Database: PhosphoSitePlus kinase-substrate dataset
Notation: residue and position, then seven residues on each side, with modifiable residues in lower case

Substrates (1):
- DAB1 (DAB1, reelin adaptor protein): S475 TPAPRQSsPSKSSAS (in vivo, human kinase)
